HSPA1B: innate immunity interactions
Curated in InnateDB. Organism: Homo sapiens.

CXCR4 interacts with HSPA1B (physical association). anti tag coimmunoprecipitation, epithelial cell, embryonic kidney cell line, PMID 17715399
EZH2 interacts with HSPA1B (physical association). anti bait coimmunoprecipitation, epithelial cell, prostate gland, PMID 24457600; affinity chromatography technology, PMID 24457600
HSPA1B interacts with MTOR (physical association). coimmunoprecipitation, epithelial cell, cervical cancer cell line, PMID 18505677
HSPA1B physically interacts with CHUK (physical interaction). coimmunoprecipitation, epithelial cell, colorectal adenocarcinoma cell line, PMID 16840786
NLRP12 physically interacts with HSPA1B (physical interaction). anti tag coimmunoprecipitation, kidney cell line, PMID 17947705
RICTOR interacts with HSPA1B (physical association). coimmunoprecipitation, epithelial cell, cervical cancer cell line, PMID 18505677; two hybrid, PMID 18505677
TSC2 interacts with HSPA1B (physical association). coimmunoprecipitation, kidney cell line, PMID 15963462